OR2T6 (olfactory receptor, family 2, subfamily T, member 6)
Signalling relations curated in SPIKE. Organism: Homo sapiens.

Member of: Olfactory receptors-F2 (family)